Possible Homo sapiens genes, matched automatically to the figure's text: ULK1, ATG101, ATG13, ATG14, ATG3, ATG7, ATG12, ATG10, ATG5, KEAP1
Possible Mus musculus genes, matched automatically to the figure's text: Ulk1, Atg101, Atg13, Atg14, Atg3, Atg7, Atg12, Atg10, Atg5, Keap1

Caption: Overview of autophagy pathways in mammalian cells. Common autophagy markers and their participation in autophagic machinery, as discussed in Section “Autophagy Markers.” Signaling pathways that culminate in autophagy induction commonly lead to the activation of ULK1 kinase complex, promoting its localization at autophagy initiation sites near the endoplasmic reticulum (ER). ULK1 complex activity regulates the activation of the class III phosphatidylinositol 3-kinase (PI3K) complex, consisting of class III PI3K, VPS34, and other interacting proteins, including BECLIN-1. This complex is responsible for the production of phosphatidylinositol 3-phosphate (PI3P) at the site of early isolation membrane formation, which is essential for the nucleation step in the autophagic pathway. PI3P acts as a signaling molecule that recruits the double FYVE containing protein 1 (DFCP1) and other PI3P-binding proteins that promote the omegasome formation. At the expansion step, the autophagy-related protein 7 (ATG7) functions as an E1-like enzyme that catalyzes the conjugation of ATG12 to ATG5 in collaboration with the E2-like activity of ATG10. ATG12-ATG5 interacts with ATG16L at the vesicle membrane, marking the lipidation site. Microtubule-associated proteins 1A/1B light chain (LC3) at its mature form (LC3-I) are conjugated to phosphatidylethanolamine (PE) through the combined activity of ATG7 (E1-like enzyme), ATG3 (E2-like enzyme) and ATG12-ATG5 (E3 ligase enzyme). LC3 conjugated to PE (named LC3-II) is located at the autophagosome membrane and is important for the expansion and completion of the isolation membrane. P62/sequestosome-1 (named p62) works as an autophagy adaptor that recognizes polyubiquitinated cargos that will be sequestered for autophagic degradation due to their interaction with LC3-II. P62 phosphorylation at serine 403 (p-S403) increases affinity for polyubiquitinated targets and is promoted during autophagy activation. P62 phosphorylation at serine 349 (p-S349) is important for its competitive interaction with KEAP1 protein, promoting the activation of the NRF2 transcription factor, important during non-alcoholic liver disease (NALFD) development. Other autophagy adaptors besides p62 may participate during cargo recognition of selective autophagy. After autophagosome closure, the autophagic pathway proceeds with the formation of the autolysosome. The autophagosome external membrane fuses with the lysosome, releasing lysosome acidic hydrolases into the autophagosome lumen, and promoting cargo digestion. Importantly, LC3-II and p62 present within the autolysosome are also degraded in this process.
Paper: Autophagy in Hepatic Steatosis: A Structured Review. Vitor de Miranda Ramos, et al. Front Cell Dev Biol. 2021;9:657389. PMC8081956, F3
Pathway figure: Autophagy in Hepatic Steatosis: A Structured Review
